Reaction: 1,4-alpha-D-glucan:1,6-alpha-D-glucan 6-alpha-D-glucosyltransferase
KEGG reaction R06184

Equation:
1,6-alpha-D-Glucan(m) + 1,4-alpha-D-Glucan(n) <=> 1,6-alpha-D-Glucan(m+1) + 1,4-alpha-D-Glucan(n-1)

Enzymes:
* dextrin dextranase (EC 2.4.1.2)

Comment:
* Same as: R02121
